Automatic matches of the figure's words to Homo sapiens gene names (unchecked): S100A8, FBN2, TBX1, PTK2, PIK3CA, PIK3CB, PIK3CD, PIK3CG, PIK3R3, PIK3R4, PIK3R5, PIK3R6, PIK3R1, PIK3R2, CTNNB1

Caption: Schematic representation from proteomic analysis of the proposed mechanism underlying H. pylori lysate promotes CAFs cells proliferation and migration. Exposure of CCA cells to H. pylori lysate induces fibroblast transformation to CAFs, promotes integrin activation and subsequently induces FAK activation. FAK is anticipated to trigger activation of the PI3K signaling cascade, which subsequently leads to the activation β-catenin. Melatonin is postulated to mitigate the induction of proliferation and migration of H. pylori lysate-exposed CAFs cells by modulating the FAK signaling pathway
Paper: Melatonin attenuates Helicobacter pylori-mediated cholangiocarcinoma-associated fibroblast activation via modulating integrin/FAK signaling pathway. Sirinapha Klungsaeng, et al. Sci Rep. 2025;15(NA). PMC12056007, F7
Pathway figure: Schematic representation from proteomic analysis of the proposed mechanism underlying H
